Complex: Ndc80 complex
Organism: Mus musculus
Complex Portal accession: CPX-551
Also called: Ndc80-Nuf2-Spc24-Spc25 complex; Nuf2-Ndc80 complex
Assembly: Heterotetramer

Crucial for the stable kinetochore-microtubule attachments that are needed to sustain the centromere tensions involved in achieving proper chromosome alignment in eukaryotic cells, with a role in chromosome alignment and microtubule-dependent control of MAD1/MAD2 and dynein complexes at kinetochores. The Ndc80 complex localizes to kinetochores and acts as direct or indirect kinetochore receptor for Mps1, Mad1, Mad2, Zw10 and Rod. The effects of Ndc80 depletion on the spindle checkpoint range from complete inactivation to sustained activation followed by cell death. This range of effects may be explained by penetrance of depletion phenotype. Ndc80 complex is rod-like with a globular head at each end. Ndc80 and Nuf2 form one head and part of rod and Spc24 and Spc25 form rest of rod and other head. (By similarity).

Properties: MW=177 kDa. Stokes radius=90 A (derived from calibration curve of SEC elution volume for recombinant Ndc80). Sedimentation coefficient is approx. 4.8 S. The complex can be modeled as a prolate ellipsoid of revolution with the axial ration a/b=21. (By similarity).

Gene Ontology: kinetochore (GO:0000776); chromosome segregation (GO:0007059); attachment of spindle microtubules to kinetochore (GO:0008608); Ndc80 complex (GO:0031262); mitotic spindle assembly checkpoint signaling (GO:0007094)

Components:
1. Spc25 (Kinetochore protein Spc25, UniProt Q3UA16), 1 copy
2. Nuf2 (Kinetochore protein Nuf2, UniProt Q99P69), 1 copy
3. Spc24 (Kinetochore protein Spc24, UniProt Q9D083), 1 copy
4. Ndc80 (Kinetochore protein NDC80 homolog, UniProt Q9D0F1), 1 copy

Evidence: biological system reconstruction evidence based on orthology evidence used in manual assertion (ECO:0005544)
References: PMID 15661517, PMID 15509863, PMID 12925767